iJN746: Toluene Pathway
Organism: Pseudomonas putida KT2440
30 reactions and 16 genes.

- Catechol + O2 => 2-Hydroxymuconate semialdehyde in the cytosol. Catechol 2 3 dioxygenase (EC 1.13.11.2), encoded by pWW0_097. Rhea 17340, 17339; KEGG R00816; MetaNetX MNXR96456.
- 2-Hydroxymuconate semialdehyde + H2O + NAD+ => 2-Hydroxymuconate + 3 H+ + NADH in the cytosol. 2 Hydroxymuconate semialdehyde (EC 1.2.1.85), encoded by pWW0_096. Rhea 34222, 34220; KEGG R02762; MetaNetX MNXR126712.
- 2-Hydroxymuconate <=> 4-oxalocrotonate in the cytosol. 4 oxalocrotonate tautomerase (EC 5.3.2.6), encoded by pWW0_090. Rhea 32212, 32211; KEGG R03966; MetaNetX MNXR126540.
- H+ + 4-oxalocrotonate => CO2 + 2-Oxopent-4-enoate in the cytosol. 4 oxalocrotonate decarboxylase, encoded by pWW0_091. MetaNetX MNXR126192.
- H2O + 2-Oxopent-4-enoate => 4-Hydroxy-2-oxopentanoate in the cytosol. 2-oxopent-4-enoate hydratase (EC 4.2.1.80), encoded by pWW0_094. Rhea 22582, 22581; MetaNetX MNXR126136.
- 4-Hydroxy-2-oxopentanoate => Acetaldehyde + Pyruvate in the cytosol. 4-hydroxy-2-oxopentanoate aldolase (EC 4.1.3.39, 4.1.2.n4), encoded by pWW0_092. KEGG R00750; MetaNetX MNXR100679.
- Acetaldehyde + CoA + NAD+ <=> Acetyl-CoA + H+ + NADH in the cytosol. Acetaldehyde dehydrogenase (acetylating) (EC 1.2.1.10), encoded by pWW0_093. Rhea 23290, 23291; KEGG R00228; MetaNetX MNXR95210.
- 2-Hydroxymuconate semialdehyde + H2O => Formate + 2 H+ + 2-Oxopent-4-enoate in the cytosol. 2 hydroxymuconic semi aldehyde (EC 3.7.1.9), encoded by pWW0_095. Rhea 14549, 14552; MetaNetX MNXR125782.
- H+ + M-Xylene + NADH + O2 => 3-methylbenzyl alcohol + H2O + NAD+ in the cytosol. Toluene monooxygenase  pWW0 (EC 1.14.13.-), encoded by pWW0_130 and pWW0_129. KEGG R05443; MetaNetX MNXR101768.
- 3-methylbenzyl alcohol + NAD+ => 3-Methylbenzaldehyde + H+ + NADH in the cytosol. Benzyl alcohol dehydrogenase (EC 1.1.1.90, 1.1.1.21), encoded by pWW0_128. KEGG R05347; MetaNetX MNXR94914.
- 3-Methylbenzaldehyde + H2O + NAD+ => 2 H+ + M-toluate + NADH in the cytosol. Benzaldehyde dehydrogenase (EC 1.2.1.3, 1.2.1.28, 1.2.1.7), encoded by pWW0_131. MetaNetX MNXR94915.
- H+ + M-toluate + NADH + O2 => 1,2-Dihydroxy-3-methylcyclohexa-3,5-dienecarboxylate + NAD+ in the cytosol. Benzoate 1 2 dioxygenase (EC 1.14.12.10, 1.14.12.-), encoded by pWW0_102 and pWW0_101 and pWW0_100. KEGG R05665; MetaNetX MNXR101758.
- 1,2-Dihydroxy-3-methylcyclohexa-3,5-dienecarboxylate + NAD+ => 3-Methylcatechol + CO2 + NADH in the cytosol. 1 2 dihydrodihydroxybenzoate dehydrogenase (EC 1.3.1.-), encoded by pWW0_099. KEGG R05309; MetaNetX MNXR97354.
- 3-Methylcatechol + O2 => 2-Hydroxy-6-keto-2,4-heptadienoate + H+ in the cytosol. Catechol 2 3 dioxygenase  m xylene (EC 1.13.11.-, 1.13.11.39, 1.13.11.2), encoded by pWW0_097. KEGG R04089; MetaNetX MNXR94919.
- 2-Hydroxy-6-keto-2,4-heptadienoate + H2O => Acetate + H+ + 2-Oxopent-4-enoate in the cytosol. 2 hydroxymuconic semi aldehyde  m xylene (EC 3.7.1.-), encoded by pWW0_095. MetaNetX MNXR138521.
- H+ + NADH + O2 + P-methyltoluene => 4-methylbenzyl alcohol + H2O + NAD+ in the cytosol. Toluene monooxygenase  pWW0 (EC 1.14.13.-), encoded by pWW0_130 and pWW0_129. KEGG R05288; MetaNetX MNXR103354.
- 4-methylbenzyl alcohol + NAD+ => P-methylbenzaldehyde + H+ + NADH in the cytosol. Benzyl alcohol dehydrogenase (EC 1.1.1.90, 1.1.1.21), encoded by pWW0_128. KEGG R05282; MetaNetX MNXR95030.
- P-methylbenzaldehyde + H2O + NAD+ => 2 H+ + NADH + P-toluate in the cytosol. Benzaldehyde dehydrogenase (EC 1.2.1.3, 1.2.1.28, 1.2.1.7), encoded by pWW0_131. MetaNetX MNXR95031.
- H+ + NADH + O2 + P-toluate => Cis-1,2-Dihydroxy-4-methylcyclohexa-3,5-diene-1-carboxylate + NAD+ in the cytosol. Benzoate 1 2 dioxygenase (EC 1.14.12.10, 1.14.12.-), encoded by pWW0_102 and pWW0_101 and pWW0_100. KEGG R05290; MetaNetX MNXR103333.
- Cis-1,2-Dihydroxy-4-methylcyclohexa-3,5-diene-1-carboxylate + NAD+ => 4-Methylcatechol + CO2 + NADH in the cytosol. 1 2 dihydrodihydroxybenzoate dehydrogenase (EC 1.3.1.67), encoded by pWW0_099. Rhea 24230, 24231; KEGG R05292; MetaNetX MNXR97355.
- 4-Methylcatechol + O2 => H+ + 2-Hydroxy-5-methyl-cis,cis-muconic semialdehyde in the cytosol. Catechol 2 3 dioxygenase (EC 1.13.11.2), encoded by pWW0_097. KEGG R05295; MetaNetX MNXR95032.
- H2O + 2-Hydroxy-5-methyl-cis,cis-muconic semialdehyde + NAD+ => 2 H+ + 2-Hydroxy-5-methyl-cis,cis-muconate + NADH in the cytosol. 2 Hydroxymuconate semialdehyde (EC 1.2.1.32, 1.2.1.85), encoded by pWW0_096. KEGG R05353; MetaNetX MNXR100670.
- 2-Hydroxy-5-methyl-cis,cis-muconate <=> 2-oxo-5-methyl-cis-muconate in the cytosol. 4 oxalocrotonate tautomerase  pXylene (EC 5.3.2.6), encoded by pWW0_090. KEGG R05389; MetaNetX MNXR95048.
- 2-oxo-5-methyl-cis-muconate + H+ => 2-Hydroxy-cis-hex-2,4-dienoate + CO2 in the cytosol. 4 oxalocrotonate decarboxylase p xylene (EC 4.1.1.77), encoded by pWW0_091. KEGG R05374; MetaNetX MNXR137953.
- 2-Hydroxy-cis-hex-2,4-dienoate + H2O => 4-Hydroxy-2-oxohexanoic acid in the cytosol. 2 oxopent 4 enoate hydratase p xylene (EC 4.2.1.80, 4.2.1.132), encoded by pWW0_094. KEGG R05864; MetaNetX MNXR138673.
- 4-Hydroxy-2-oxohexanoic acid => Propanal + Pyruvate in the cytosol. 4-hydroxy-2-oxopentanoate aldolase(p-xylene) (EC 4.1.3.39, 4.1.3.43, 4.1.2.n4), encoded by pWW0_092. KEGG R05298; MetaNetX MNXR100680.
- H2O + 2-Hydroxy-5-methyl-cis,cis-muconic semialdehyde => 2-Hydroxy-cis-hex-2,4-dienoate + Formate + H+ in the cytosol. 2 hydroxymuconic semi aldehyde  p xylene (EC 3.7.1.9), encoded by pWW0_095. KEGG R05865; MetaNetX MNXR138520.
- H+ + NADH + O2 + Toluene => Benzyl alcohol + H2O + NAD+ in the cytosol. Toluene monooxygenase  pWW0 (EC 1.14.13, 1.14.13.), encoded by pWW0_130 and pWW0_129. MetaNetX MNXR105230.
- Benzyl alcohol + NAD+ => Benzaldehyde + H+ + NADH in the cytosol. Benzyl alcohol dehydrogenase (EC 1.1.1.90, 1.1.1.21, 1.1.1.1), encoded by pWW0_128. KEGG R01487, R01763; MetaNetX MNXR96362.
- Benzaldehyde + H2O + NAD+ => Benzoate + 2 H+ + NADH in the cytosol. Benzaldehyde dehydrogenase (EC 1.2.1.29, 1.2.1.28), encoded by pWW0_131. Rhea 11843, 11841; KEGG R01486, R01419; MetaNetX MNXR96365.